Glycine biosynthesis in Haemophilus influenzae (strain ATCC 51907 / DSM 11121 / KW20 / Rd)

Class: Amino-acid biosynthesis

Sub-pathway: glycine from L-serine
Step 1 of 1: Serine hydroxymethyltransferase, gene glyA (HI_0889), UniProt P43844, EC 2.1.2.1
  (6R)-5,10-methylene-5,6,7,8-tetrahydrofolate + glycine + H2O = (6S)-5,6,7,8-tetrahydrofolate + L-serine [RHEA:15481]
  Cofactors: pyridoxal 5'-phosphate
  Location: Cytoplasm
  Function: Catalyzes the reversible interconversion of serine and glycine with tetrahydrofolate (THF) serving as the one-carbon carrier. This reaction serves as the major source of one-carbon groups required for the biosynthesis of purines, thymidylate, methionine, and other important biomolecules. Also exhibits THF-independent aldolase activity toward beta-hydroxyamino acids, producing glycine and aldehydes, via a retro-aldol mechanism.
  Evidence for the pathway: by sequence model
